Ortholog: exopolysaccharide production negative regulator
KEGG ortholog K25885
Symbol: exoR

Functional classification:
KEGG Orthology (KO) > Brite Hierarchies > Protein families: genetic information processing > Transcription factors
Transcription factors > Prokaryotic type > Other transcription factors > Others

Cross-references:
COG: COG0790

References:
Wells DH et al. ExoR is genetically coupled to the ExoS-ChvI two-component system and located in the periplasm of Sinorhizobium meliloti. Mol Microbiol 64:647-64 (2007) PMID:17462014
Reeve WG et al. Regulation of exopolysaccharide production in Rhizobium leguminosarum biovar viciae WSM710 involves exoR. Microbiology (Reading) 143 ( Pt 6):1951-1958 (1997) PMID:9202471
